DBF2 (SGD:S000003324)
Organism: Saccharomyces cerevisiae S288C
Type: Gene Ontology causal activity model

Annotated activities:
- DBF2 acts in nuclear division [mutant phenotype: PMID 2181271]
- DBF2 acts in regulation of cytokinesis [mutant phenotype: PMID 22573892]
- DBF2 acts in vacuolar acidification [mutant phenotype: PMID 18048916]
- DBF2 acts in regulation of protein localization to cell division site (part of cytokinesis) [mutant phenotype: PMID 22573892]
- DBF2 has protein kinase activity [high throughput direct assay: PMID 16319894]
- DBF2 has protein serine/threonine kinase activity; input HOF1 [direct assay: PMID 21498574]
- DBF2 has protein serine/threonine kinase activity [direct assay: PMID 8131744]
Other statements:
- DBF2 (located in cellular bud neck) [direct assay: PMID 10984431]
- DBF2 (located in spindle pole body) [direct assay: PMID 11434459]
- DBF2 (part of Sid2-Mob1 complex) [physical interaction: PMID 9528782]